dorzolamide
Type: synthetic organic, approved drug

Targets:
carbonic anhydrase 1 [CA1] (inhibitor, inhibition; pKi 4.3; human; PMID 15686894)
carbonic anhydrase 12 [CA12] (inhibitor, inhibition; pKi 8.5; human; PMID 15686894)
carbonic anhydrase 14 [CA14] (inhibitor, inhibition; pKi 7.8; human; PMID 15686931)
carbonic anhydrase 7 [CA7] (inhibitor, inhibition; pKi 8.5; human; PMID 23965175)